Increased, Invasion
Key event 1196, AOP-Wiki

Level of organisation: Cellular
Component: object epithelial cell (CL:0000066), action increased
Upstream events: Increased, Motility; Activation, AhR; Increase, Inflammation; Inflamatory events in light-exposed tissues
Downstream events: metastatic breast cancer
Taxa (evidence): Homo sapiens (high)
Life stages: Adults (high)
Sex: Mixed (high)

Part of:
- Estrogen receptor activation leading to breast cancer (AOP 200, as key event)
- Activation of the AhR leading to metastatic breast cancer (AOP 439, as key event)
- Androgen receptor activation leading to prostate cancer (AOP 495, as key event)

How it works:
Cell invasion refers to the active movement of cells into and through tissues, barriers, or extracellular matrices (ECM) (Friedl). It involves a series of coordinated processes by which cells penetrate physical barriers, navigate through the extracellular environment, and potentially reach distant locations (Hynes). It is regulated by growth factors (VEGF), signaling pathways and cell-cell interactions.
Key Steps in Cell Invasion:
- Detachment: Detachment of cells to the extracellular matrix (ECM) or neighboring cells through interactions with adhesion molecules, including integrins and cadherins.
- Proteolysis: Degradation of ECM components by proteolytic enzymes, such as matrix metalloproteinases (MMPs), secreted by invasive cells. This process creates pathways for cell movement.
- Motility: Dynamic changes in the cell's cytoskeleton, involving the formation of actin-rich structures like lamellipodia and filopodia, which facilitate cell movement.
- Intravasation: Invasion of cells into blood vessels or lymphatic vessels, allowing them to enter the circulatory system and potentially spread to distant sites.
- Extravasation: Exit of invasive cells from the bloodstream or lymphatic vessels at a secondary site, facilitating colonization and the formation of secondary tumors.
- Adhesion: Cells form new attachments to the ECM at the leading edge, allowing for continued movement.
There are many roles for cell invasion:
- Development and Tissue Repair: Cell invasion is crucial during embryonic development for processes such as tissue patterning and organ formation. In adults, invasion is essential for tissue repair and regeneration.
- Embryonic development: During development, cells migrate to form different organs and tissues, shaping the intricate structure of the organism (Heisenberg).
- Immune Response: Immune cells use invasion to migrate to sites of infection or injury, where they participate in immune responses.
- Angiogenesis: Endothelial cells migrate to form new blood vessels, delivering oxygen and nutrients to growing tissues or healing wounds (Carmeliet, Lamalice).
- Wound Healing: Invasive migration of cells is essential for wound healing, allowing cells to move into the wounded area and contribute to tissue repair (Grinnell).
- Cancer Metastasis: In cancer, invasion is a hallmark of malignancy and a critical step in metastasis. Cancer cells acquire the ability to invade surrounding tissues, enter blood or lymphatic vessels, and establish secondary tumors at distant sites (Krakhmal).

How it is measured or detected:
Several assays can be used to study cell invasion (Justus):
- Transwell Invasion Assay: Cells migrate through a porous membrane coated with ECM proteins toward a chemoattractant (Hulkower).
- Boyden Chamber Assay: cell migration and invasion through a porous membrane in response to a gradient of chemoattractants.
- 3D Spheroid Invasion Assay: spheroids embedded in a 3D matrix, and invasion is assessed as cells migrate out from the spheroid into the surrounding matrix (Pijuan).
- Collagen Invasion Assay: Cells invade through a collagen matrix, simulating the extracellular environment.
- Matrigel Invasion Assay: Cells invade through Matrigel, a basement membrane matrix rich in ECM proteins.
- Zymography: Assess the activity of matrix metalloproteinases (MMPs), enzymes involved in ECM degradation and cell invasion.
- Electric Cell-Substrate Impedance Sensing (ECIS): Measure changes in electrical impedance as cells invade and interact with a substrate.
- Microfluidic Invasion Assays: Use microfluidic devices to create controlled environments for studying cell invasion (Fonseca).
- In Vivo Invasion Assays: Intravital imaging or xenograft models to study cell invasion in vivo.

Taxonomic applicability:
Human
Mice

References:
Justus CR, Leffler N, Ruiz-Echevarria M, Yang LV. In vitro cell migration and invasion assays. J Vis Exp. 2014 Jun 1;(88):51046. doi: 10.3791/51046. PMID: 24962652; PMCID: PMC4186330.
Fonseca CG, Barbacena P, Franco CA. Endothelial cells on the move: dynamics in vascular morphogenesis and disease. Vasc Biol. 2020 Jul 2;2(1):H29-H43. doi: 10.1530/VB-20-0007. PMID: 32935077; PMCID: PMC7487603.
Pijuan J, Barceló C, Moreno DF, Maiques O, Sisó P, Marti RM, Macià A, Panosa A. In vitro Cell Migration, Invasion, and Adhesion Assays: From Cell Imaging to Data Analysis. Front Cell Dev Biol. 2019 Jun 14;7:107. doi: 10.3389/fcell.2019.00107. PMID: 31259172; PMCID: PMC6587234.
Hulkower KI, Herber RL. Cell migration and invasion assays as tools for drug discovery. Pharmaceutics. 2011 Mar 11;3(1):107-24. doi: 10.3390/pharmaceutics3010107. PMID: 24310428; PMCID: PMC3857040.
Friedl, P., & Weigelin, B. (2008). Interstitial cell migration and invasion in tumorous environments: Past, present and future. Cell adhesion & migration, 2(1), 115-125. https://pathsocjournals.onlinelibrary.wiley.com/doi/full/10.1002/path.3031
Hynes, R. O. (2009). The extracellular matrix in action. Cell, 137(5), 910-921. https://www.ncbi.nlm.nih.gov/pmc/articles/PMC4185430/
Krakhmal NV, Zavyalova MV, Denisov EV, Vtorushin SV, Perelmuter VM. Cancer Invasion: Patterns and Mechanisms. Acta Naturae. 2015 Apr-Jun;7(2):17-28. PMID: 26085941; PMCID: PMC4463409.
Lamalice L, Le Boeuf F, Huot J. Endothelial cell migration during angiogenesis. Circ Res. 2007 Mar 30;100(6):782-94. doi: 10.1161/01.RES.0000259593.07661.1e. PMID: 17395884.
Heisenberg, C. P., & Bellairs, R. (2013). Cell migration in development and disease. Nature reviews. Molecular cell biology, 14(7), 481-494. https://www.ncbi.nlm.nih.gov/pmc/articles/PMC4457291/
Grinnell, F. (2003). Fibroblast biology: From contraction to proliferation. Journal of cell physiology, 197(1), 301-303. https://pubmed.ncbi.nlm.nih.gov/8106541/
Carmeliet, P., & Jain, R. K. (2011). Angiogenesis in disease and the angiogenic switch. Nature medicine, 17(7), 755-763